Relations of Homo sapiens ZNF112 in Comparative Toxicogenomics Database, through Pathway Commons
This database curates links between chemicals and genes. Its gene-to-gene pairs are inferred by rule, often only because both genes are linked to the same chemical, so the cited papers may not show a direct effect.

ZNF112 is affected by CGP 52608 [PMID 28238834]; all-trans-retinoic acid [PMID 23724009]; atrazine [PMID 22378314]; avobenzone [PMID 31016361]; benzo[a]pyrene [PMID 27901495]; copper(II) sulfate [PMID 19549813]; coumarin [PMID 35688186]; formaldehyde [PMID 20655997]; leflunomide [PMID 28988120]; methylmercury chloride [PMID 28001369]; quercetin [PMID 21632981]; silicon dioxide [PMID 25351596]; sodium arsenite [PMID 34032870]; urethane [PMID 28818685]; valproic acid [PMID 23179753, 25979313, 28001369, 29154799]; vorinostat [PMID 27188386].
ZNF112 is in a complex with RORA.